SEED subsystem: Threonine anaerobic catabolism gene cluster

Functional roles, each with the reactions it catalyses.

Pyruvate formate-lyase (EC 2.3.1.54)
  Acetyl-CoA + Formate <=> CoA + Pyruvate (rxn00157)
  CoA + 2-Oxobutyrate <=> Formate + Propionyl-CoA (rxn04794)
Pyruvate formate-lyase activating enzyme (EC 1.97.1.4)
  Acetyl-CoA + Formate <=> CoA + Pyruvate (rxn00157)
Phosphate acetyltransferase (EC 2.3.1.8)
  Phosphate + Acetyl-CoA <=> CoA + Acetylphosphate (rxn00173)
  Phosphate + Propionyl-CoA <=> CoA + Propionyl phosphate (rxn00670)
Acetate kinase (EC 2.7.2.1)
  ATP + Acetate <=> ADP + Acetylphosphate (rxn00225)
  ATP + Propionate <=> ADP + Propionyl phosphate (rxn00985)
Propionate kinase (EC 2.7.2.15)
  ATP + Propionate <=> ADP + Propionyl phosphate (rxn00985)
Threonine dehydratase, catabolic (EC 4.3.1.19)
  L-Threonine => NH3 + 2-Oxobutyrate (rxn00737)
2-ketobutyrate formate-lyase (EC 2.3.1.-)
  CoA + 2-Oxobutyrate <=> Formate + Propionyl-CoA (rxn04794)
L-threonine transporter, anaerobically inducible
  H+ [outside] + L-Threonine [outside] <=> H+ [inside] + L-Threonine [inside] (rxn05300)
Serine transporter
  L-Serine [outside] + H+ [outside] <=> L-Serine [inside] + H+ [inside] (rxn05307)

Class: Amino Acids and Derivatives > Lysine, threonine, methionine, and cysteine